Regulon: pcaR regulon
Organism: Corynebacterium glutamicum ATCC 13032
Source: Abasy Atlas
Regulator gene: cg2624

Repressed targets (12):
- cg1226, 4-hydroxybenzoate 3-monooxygenase: weak evidence
- pcaO (cg2627), LuxR family transcriptional regulator: strong evidence
- pcaH (cg2631), protocatechuate dioxygenase beta subunit: weak evidence
- pcaI (cg2623), fesuccinyl-CoA:3-ketoacid-coenzyme A transferase subunit: strong evidence
- pcaJ (cg2622), succinyl-CoA:3-ketoacid-coenzyme A transferase subunit: strong evidence
- pcaD (cg2626), 3-oxoadipate enol-lactone hydrolase/4-carboxymuconolactone decarboxylase: strong evidence
- pcaF (cg2625), acetyl-CoA acetyltransferase: strong evidence
- pcaG (cg2630), protocatechuate dioxygenase alpha subunit: weak evidence
- benK3 (cg1225), benzoate transport transmembrane protein: weak evidence
- pcaB (cg2629), 3-carboxy-cis,cis-muconate cycloisomerase: weak evidence
- pcaC (cg2628), hypothetical protein: weak evidence
- pcaR (cg2624), IclR family transcriptional regulator: weak evidence
